EC 2.7.7.47: streptomycin 3''-adenylyltransferase (BRENDA) (part 2 of 2)
Reaction: ATP + streptomycin = diphosphate + 3''-adenylylstreptomycin

Protein in Klebsiella pneumoniae: aadA (P08881) [Shahi 2013]
Inhibitors (-) in Klebsiella pneumoniae: clindamycin (residues Phe34, Asp60, Arg63, Gln64, Leu68, Glu87, Thr89, Val90 are responsible for positioning clindamycin into the active site) [Shahi 2013]
Crystal structure in Klebsiella pneumoniae: modeling of enzyme structure [Shahi 2013]
Application in Klebsiella pneumoniae: medicine (Klebsiella pneumoniae strains carrying the enzyme gene and a dihydrofolate reductase gene confering resistance to trimethoprim were found in eight out of 44 different diabetic foot ulcer patients) [Shahi 2013]
Names used in Klebsiella pneumoniae: aadA [Shahi 2013]

Protein in Bacillus subtilis Marburg168 BD224: Marburg168 BD224 [Kono 1987]
Natural substrates and products in Bacillus subtilis Marburg168 BD224: ATP + streptomycin -> diphosphate + 3''-adenylylstreptomycin (enzyme leads to resistance, destroys the inhibitory activity of streptomycin) [Kono 1987]
Substrates and products in Bacillus subtilis Marburg168 BD224: ATP + streptomycin -> diphosphate + 3''-adenylylstreptomycin [Kono 1987]; does not adenylate spectinomycin, enzyme might be identical to AAD aminoglycoside 3''-adenylyltransferase [Kono 1987]

Protein in Corynebacterium glutamicum LP-6: LP-6 [Tauch 2002]
Natural substrates and products in Corynebacterium glutamicum LP-6: ATP + streptomycin -> diphosphate + 3''-adenylylstreptomycin [Tauch 2002]
Substrates and products in Corynebacterium glutamicum LP-6: ATP + spectinomycin -> diphosphate + 9-adenylylspectinomycin (inactivation of the antibiotic by adenylating the 9-hydroxyl-group) [Tauch 2002]; ATP + tetracyclin -> diphosphate + 3''adenylyltetracyclin [Tauch 2002]

Protein in Salmonella enterica subsp. enterica serovar Enteritidis: studied in [Ahmed 2009a]
Function in Salmonella enterica subsp. enterica serovar Enteritidis: physiological function (aminoglycoside adenyltransferase type A confers resistance to streptomycin and spectinomycin) [Ahmed 2009a]
Application in Salmonella enterica subsp. enterica serovar Enteritidis: diagnostics (studying the antimicrobial susceptibility phenotypes and the genetic basis of resistance are important epidemiological tools to determine potential sources of infections) [Ahmed 2009a]
Names used in Salmonella enterica subsp. enterica serovar Enteritidis: aminoglycoside adenyltransferase type A [Ahmed 2009a]

Protein in Salmonella: studied in [Mathew 2009]
Function in Salmonella: physiological function (aminoglycoside 3'-adenyltransferase confers resistance to streptomycin and spectinomycin) [Mathew 2009]
Cloning in Salmonella: into the vector pGEM-T for sequencing [Mathew 2009]
Names used in Salmonella: aminoglycoside 3'-adenyltransferase [Mathew 2009]

Protein in Pseudomonas aeruginosa Ps100: aadA6 (Q9RGC2) [Papadovasilaki 2015]
Substrates and products in Pseudomonas aeruginosa Ps100: ATP + spectinomycin -> diphosphate + adenylylspectinomycin [Papadovasilaki 2015]; ATP + streptomycin -> diphosphate + adenylylstreptomycin [Papadovasilaki 2015]; no substrates: kanamycin A, gentamycin, and amikacin [Papadovasilaki 2015]

Protein in Acinetobacter baumannii ATCC 17978: ABUW_3754 (Q2FD58) [Zhang 2017]
Natural substrates and products in Acinetobacter baumannii ATCC 17978: ATP + spectinomycin -> diphosphate + 9-adenylylspectinomycin [Zhang 2017]; ATP + streptomycin -> diphosphate + 3''-adenylylstreptomycin [Zhang 2017]

Protein in Acinetobacter baumannii ATCC 19606: HMPREF0010_03206 (D0CEM6) [Zhang 2017]
Natural substrates and products in Acinetobacter baumannii ATCC 19606: ATP + spectinomycin -> diphosphate + 9-adenylylspectinomycin [Zhang 2017]; ATP + streptomycin -> diphosphate + 3''-adenylylstreptomycin [Zhang 2017]

Protein in Acinetobacter baumannii AYE / Acinetobacter gyllenbergii NIPH 230 / Acinetobacter junii CIP 64.5 / Acinetobacter parvus CIP 108168 / Acinetobacter pittii CIP 70.29 / Acinetobacter pittii PHEA-2 / Acinetobacter ursingii ANC 3649: studied in [Zhang 2017]
Natural substrates and products in Acinetobacter baumannii AYE / Acinetobacter gyllenbergii NIPH 230 / Acinetobacter junii CIP 64.5 / Acinetobacter parvus CIP 108168 / Acinetobacter pittii CIP 70.29 / Acinetobacter pittii PHEA-2 / Acinetobacter ursingii ANC 3649: ATP + spectinomycin -> diphosphate + 9-adenylylspectinomycin [Zhang 2017]; ATP + streptomycin -> diphosphate + 3''-adenylylstreptomycin [Zhang 2017]

Protein in Enterococcus casseliflavus HZ95: str (Q58M14) (HZ95) [Chen 2006]

References:
[Kono 1987] Kono, M.; Ohmiya, K.; Kanda, T.; Noguchi, N.; O'Hara, K Purification and characterization of chromosomal streptomycin adenylyltransferase from derivatives of Bacillus subtilis Marburg 168 (1987), FEMS Microbiol. Lett., 40, 223-228.
[Tauch 2002] Tauch, A.; Goetker, S.; Puehler, A.; Kalinowski, J.; Thierbach, G. The 27.8-kb R-plasmid pTET3 from Corynebacterium glutamicum encodes the aminoglycoside adenyltransferase gene cassette aadA9 and the regulated tetracycline efflux system Tet 33 flanked by active copies of the widespread insertion sequence IS6100 (2002), Plasmid, 48, 117-129.
[Chen 2006] Chen, Y.G.; Qu, T.T.; Yu, Y.S.; Zhou, J.Y.; Li, L.J. Insertion sequence ISEcp1-like element connected with a novel aph(2) allele [aph(2)-Ie] conferring high-level gentamicin resistance and a novel streptomycin adenylyltransferase gene in Enterococcus (2006), J. Med. Microbiol., 55, 1521-1525.
[Ahmed 2009a] Ahmed, A.M.; Younis, E.E.; Ishida, Y.; Shimamoto, T. Genetic basis of multidrug resistance in Salmonella enterica serovars Enteritidis and Typhimurium isolated from diarrheic calves in Egypt (2009), Acta Trop., 111, 144-149.
[Mathew 2009] Mathew, A.G.; Liamthong, S.; Lin, J.; Hong, Y. Evidence of class 1 integron transfer between Escherichia coli and Salmonella spp. on livestock farms (2009), Foodborne Pathog. Dis., 6, 959-964.
[Shahi 2013] Shahi, S.K.; Singh, V.K.; Kumar, A.; Gupta, S.K.; Singh, S.K. Interaction of dihydrofolate reductase and aminoglycoside adenyltransferase enzyme from Klebsiella pneumoniae multidrug resistant strain DF12SA with clindamycin: a molecular modelling and docking study (2013), J. Mol. Model., 19, 973-983.
[Papadovasilaki 2015] Papadovasilaki, M.; Oberthür, D.; Gessmann, R.; Sarrou, I.; Betzel, C.; Scoulica, E.Petratos, K. Biophysical and enzymatic properties of aminoglycoside adenylyltransferase AadA6 from Pseudomonas aeruginosa (2015), Biochem. Biophys. Rep., 4, 152-157.
[Zhang 2017] Zhang, G.; Leclercq, S.O.; Tian, J.; Wang, C.; Yahara, K.; Ai, G.; Liu, S.; Feng, J. A new subclass of intrinsic aminoglycoside nucleotidyltransferases, ANT(3'')-II, is horizontally transferred among Acinetobacter spp. by homologous recombination (2017), PLoS Genet., 13, e1006602 .